Cholecalciferol biosynthesis
KEGG module M00103
Class: Pathway modules > Lipid metabolism > Sterol biosynthesis

[Reaction steps]
1) 7-Dehydrocholesterol => Vitamin D3. 7-Dehydrocholesterol + hn <=> Vitamin D3 (R03311).
2) Vitamin D3 => Calcidiol. Calcidiol + [Oxidized NADPH---hemoprotein reductase] + H2O <=> Vitamin D3 + [Reduced NADPH---hemoprotein reductase] + Oxygen (R03611, EC 1.14.14.24); catalysed by vitamin D 25-hydroxylase (CYP2R1, K07419). Genes: human CYP2R1.
3) Calcidiol => Calcitriol. Calcidiol + 2 Reduced adrenal ferredoxin + 2 H+ + Oxygen <=> Calcitriol + Oxidized adrenal ferredoxin + H2O (R03610, EC 1.14.15.18); catalysed by calcidiol 1-monooxygenase (25-hydroxyvitamin D3 1alpha-hydroxylase) (CYP27B1, K07438). Genes: human CYP27B1.

[Required orthologs, block by block]
1) vitamin D 25-hydroxylase (CYP2R1, K07419)
2) calcidiol 1-monooxygenase (25-hydroxyvitamin D3 1alpha-hydroxylase) (CYP27B1, K07438)

[Logical definition]
K07419 K07438

[Pathways]
Steroid biosynthesis (map00100)
Metabolic pathways (map01100)
